Reaction catalysed:
- O-demethylpuromycin + S-adenosyl-L-methionine = puromycin + S-adenosyl-L-homocysteine + H(+)
Rhea reactions: O-demethylpuromycin + S-adenosyl-L-methionine = puromycin + S-adenosyl-L-homocysteine + H(+) (RHEA:22280)
Pathways recorded on its proteins:
- Antibiotic biosynthesis (1)

Swiss-Prot proteins (1 in 1 organisms):
- Streptomyces alboniger: dmpM (P42712)

This is EC 2.1.1.38, O-demethylpuromycin O-methyltransferase.
Class: Transferases (EC 2.-.-.-) > Transferring one-carbon groups (EC 2.1.-.-) > Methyltransferases (EC 2.1.1.-)
Comments:
- Puromycin is the antibiotic derived from N(6)-dimethyladenosine by replacing the 3'-hydroxy group with an amino group and acylating this with 4-O-methyltyrosine.
